Regulation of bone remodeling enabled by neu1 Drer
GO-CAM causal activity model. Organism: Danio rerio.

Activities:
1. alpha-sialidase activity, enabled by neu1 [mutant phenotype: PMID 32686823]
   part of: regulation of skeletal muscle fiber development [PMID 32686823]

2. alpha-sialidase activity, enabled by neu1 [mutant phenotype: PMID 32686823]
   part of: regulation of bone remodeling [PMID 32686823]

Gene products: neu1